Automatic matches of the figure's words to Homo sapiens gene names (unchecked): MMP9, PGF, IKBKG, BCL2, IKBKB, TNFRSF1A, CHUK, VEGFD, VEGFC, CCND1, VEGFA, ICAM1, BCL2L1, TNF, VEGFB, MYC

Caption: A schematic diagram showing nimbolide (NL) activity in the TNF-α-induced NF-κB signaling pathway.
Paper: Modification of Cysteine 179 of IκBα Kinase by Nimbolide Leads to Down-regulation of NF-κB-regulated Cell Survival and Proliferative Proteins and Sensitization of Tumor Cells to Chemotherapeutic Agents. Subash C. Gupta, et al. J Biol Chem. 2010 Nov 12;285(46):35406-35417. PMC2975164, F7
Pathway figure: Schematic diagram showing nimbolide (NL) activity in the TNF-Alpha-induced NFKB signaling pathway
